# propane-1,3-diol:NAD+ 1-oxidoreductase
KEGG reaction R03119

[Equation]
Propane-1,3-diol + NAD+ <=> 3-Hydroxypropanal + NADH + H+

[Compounds]
  NAD+ (C00003, C21H28N7O14P2)
  NADH (C00004, C21H29N7O14P2)
  H+ (C00080, H)
  3-Hydroxypropanal (C00969, C3H6O2)
  Propane-1,3-diol (C02457, C3H8O2)

[Substrate-product pairs]
  NAD+ / NADH (RC00001)
  3-Hydroxypropanal / Propane-1,3-diol (RC00087)

[Pathways]
  Glycerolipid metabolism (map00561)

[Enzymes]
  1,3-propanediol dehydrogenase (EC 1.1.1.202)

[Orthologs]
  1,3-propanediol dehydrogenase (dhaT, K00086)

[Cross-references]
  RHEA: 23191
